Relations between molecules in a Homo sapiens pathway from PathBank.
The pairs below are inferred automatically from reactions and complexes. Any citations are for those, not for the pair itself.

Each of water, carbon dioxide is consumed under control of CA1 [PMID 7574487, 11101628, 11172051, 11676494, 14600151].
water is used to produce hydron; hydrogencarbonate [PMID 7011879, 7574487, 7672338, 10677517, 10938543, 11101628 and 10 more].
carbon dioxide is used to produce hydron; hydrogencarbonate [PMID 120192, 234739, 1311094, 1554744, 2111324, 2169869 and 48 more].
CA1 controls production of hydron; hydrogencarbonate [PMID 7574487, 11101628, 11172051, 11676494, 14600151].
water reacts with carbon dioxide [PMID 7011879, 7574487, 7672338, 10677517, 10938543, 11101628 and 10 more].
CLCNKA controls transport of the chemical chloride [PMID 1315307, 1321750, 1379744, 1664410, 1849271, 2155780 and 47 more].
CLIC2 controls transport of the chemical chloride.
Found in complexes with one another: ATP4A, ATP4B [PMID 14681455, 17255364, 19064992].

Genes (5): ATP4A, ATP4B, CA1, CLCNKA, CLIC2
Small molecules (5): carbon dioxide; chloride; hydrogencarbonate; hydron; water

Pathway: Esomeprazole Action Pathway